ZNF622: innate immunity interactions
Curated in InnateDB. Organism: Homo sapiens.

APP interacts with ZNF622 (physical association). protein array, PMID 21832049
Complex of 13 interactors (physical association). anti tag coimmunoprecipitation, epithelial cell, embryonic kidney cell line, PMID 21903422